Direct, indirect, and combined epigenetic pathways of Integrative Medicine
Epigenetic Mechanisms of Integrative Medicine. Riya R. Kanherkar, et al. Evid Based Complement Alternat Med. 2017;2017:4365429. PMC5339524, Figure 4

Direct, indirect, and combined epigenetic pathways of Integrative Medicine. The figure represents a summary of the epigenetic mechanisms underlying different IM approaches. The cell is represented as oval pink structure with a yellow nucleus. The fine structure of chromatin comprised of DNA wrapped around histones in the nucleus is the ultimate regulatory component through which IM approaches manifest their outcomes. Red marks on histones represent acetyl groups on histone tails (histone acetylation) and blue marks represent methyl groups on DNA (DNA methylation). (a) Type 1 direct pathway: Traditional Chinese Medicine. Traditional Chinese Medicine (TCM) compounds like Ningposides C (NPC) and Monomethylcurcumin (MMC) (represented by green triangles) act as HDAC2 (represented by purple cylinder) inhibitors that inhibit deacetylation of histones and relax the chromatin structure. The mode of action of NPC and MMC is through a Type 1 direct pathway since they directly interfere with the epigenetic enzyme HDAC. (b) Type 2 direct pathway: herbal methionine. Dietary compounds like herbal methionine (HM) that donate methyl groups and increase SAMe levels in the body are important regulators of nuclear DNA methylation. An increased production of SAMe from HM increases the bioavailability of methyl groups (metabolite) that contribute to the constitution of epigenetic tags, specifically affecting DNA methylation levels. Thus, HM follows the Type 2 direct pathway by interfering with the bioavailability of compounds that constitute epigenetic tags. (c) Indirect pathway: Astragalus. Astragalus extract has anti-inflammatory properties and can promote its effects through two different pathways. Firstly, it inhibits p38 MAPK and ERK1/2 via stimulation of MPK that in turn blocks the nuclear translocation of AP-1 (lavender diamond) responsible for expression of proinflammatory cytokine IL-6. Secondly, it interferes with the nuclear translocation of NF-κB (pink hexagon) and inhibits NF-κB-mediated transcription that in turn activates proinflammatory genes. Thus, Astragalus follows an indirect epigenetic pathway by interfering with cellular signaling pathways. (d) Combined pathway: curcumin. Curcumin (orange oval) possesses anti-inflammatory activity that operates through a combination of direct and indirect pathways. Through the direct epigenetic pathway, it specifically inhibits a specific p300/CBP HAT (blue semicircle) thereby reducing histone acetylation and through the indirect epigenetic pathway it blocks pathways involving the transcription factor NF-κB (pink hexagon) that in turn block the production of COX-2. Thus, curcumin operates through a combination of direct and indirect pathways.

Text mining of the figure suggests these Homo sapiens genes: MAPK3, MAPK1, JUN, JUNB, JUND, FOSL1, HDAC7, DUSP1, NFKB1, OPN1LW, EP300, SIRT7, MAPK12, SIRT6, HDAC6, HDAC5, HDAC3, HDAC9, HDAC4, IL6, FOSL2, SIRT1, HDAC1, HDAC2, HDAC11, HDAC10, MAPK14, HDAC8, SIRT4, SIRT3, SIRT2, SIRT5, MAPK11, MAPK13, FOSB, FOS
